MNXR198783: Glucose-1-phosphatase

Reaction: D-glucose + phosphate = D-glucopyranose 1-phosphate + H2O
Mass and charge balanced.
Compounds:
- D-glucose (MNXM1364061; chebi:4167), C6H12O6, charge 0, SMILES OC[C@H]1OC(O)[C@H](O)[C@@H](O)[C@@H]1O
- phosphate (MNXM9; chebi:43474), HO4P, charge -2, SMILES [H]OP(=O)([O-])[O-]
- D-glucopyranose 1-phosphate (MNXM1364212; chebi:57629), C6H11O9P, charge -2, SMILES O=P([O-])([O-])OC1O[C@H](CO)[C@@H](O)[C@H](O)[C@H]1O
- H2O (WATER; mnx:WATER), H2O, charge 0, SMILES [H]O[H]
EC numbers: 3.1.3; 3.1.3.10 (glucose-1-phosphatase); 3.1.3.2 (acid phosphatase)

The same reaction in each source database:
- BiGG G1PP (Glucose-1-phosphatase): D-Glucose + Phosphate = D-Glucose 1-phosphate + H2O H2O
- BiGG G1PPpp (Glucose-1-phosphatase): D-Glucose + Phosphate = D-Glucose 1-phosphate + H2O H2O
- MetaCyc RXN-17330: D-glucose 1-phosphate + H2O => D-glucopyranose + phosphate
- SABIO-RK 797: H2O + D-Glucose 1-phosphate = Phosphate + D-Glucose
- ModelSEED rxn40756: H2O + D-glucose-1-phosphates = Phosphate + D-Glucose
- VMH G1PP: Water + D-Glucose 1-phosphate => D-glucose + hydrogenphosphate
- VMH G1PPi: Water + D-Glucose 1-phosphate => D-glucose + hydrogenphosphate
